# CREM
Organism: Homo sapiens
Identifier: Q03060
Protein name: cAMP-responsive element modulator

Regulation collected from pathway and interaction resources:
1. CDK1 (Cyclin-dependent kinase 1) inhibits CREM [HPRD, HPRD-phos, PhosphoPoint, PhosphoSite, SIGNOR, iPTMnet, phosphoELM; PMID 8404858, 8114763, 11466319, 21767532]
2. FHL5 (Four and a half LIM domains protein 5) activates CREM [Cui2007, HINT, HPRD, Lit-BM-17, SIGNOR, SPIKE, Wang; PMID 10086359, 11046156, 16713569]
3. CAMK4 (Calcium/calmodulin-dependent protein kinase type IV) activates CREM [CA1, Cui2007, Wang; PMID 7799965, 8523736]
4. MAPK3 (Mitogen-activated protein kinase 3) inhibits CREM [PhosphoSite, SIGNOR; PMID 11466319, 21767532]
5. PRKCA (Protein kinase C alpha type) acts on CREM [HPRD, HPRD-phos, NetworKIN, PhosphoPoint, PhosphoSite, iPTMnet; PMID 8404858, 17570479]
6. CAMK2D (Calcium/calmodulin-dependent protein kinase type II subunit delta) acts on CREM [HPRD, HPRD-phos, PhosphoPoint, PhosphoSite, iPTMnet; PMID 8404858]
7. CAMK2G (Calcium/calmodulin-dependent protein kinase type II subunit gamma) acts on CREM [HPRD, HPRD-phos, PhosphoPoint, PhosphoSite, iPTMnet; PMID 8404858]
8. CSNK1A1 (Casein kinase I isoform alpha) acts on CREM [HPRD, HPRD-phos, PhosphoPoint, PhosphoSite, iPTMnet; PMID 8404858]
9. CSNK2A1 (Casein kinase II subunit alpha) acts on CREM [HPRD, HPRD-phos, PhosphoPoint, PhosphoSite, iPTMnet; PMID 8404858]
10. CSNK2A2 (Casein kinase II subunit alpha') acts on CREM [HPRD, HPRD-phos, PhosphoPoint, iPTMnet; PMID 8404858]
11. GSK3A (Glycogen synthase kinase-3 alpha) acts on CREM [HPRD, HPRD-phos, PhosphoPoint, PhosphoSite, iPTMnet, phosphoELM; PMID 8404858]
12. GSK3B (Glycogen synthase kinase-3 beta) acts on CREM [HPRD, HPRD-phos, PhosphoPoint, PhosphoSite, iPTMnet, phosphoELM; PMID 8404858]
13. PRKACA (cAMP-dependent protein kinase catalytic subunit alpha) acts on CREM [HPRD, HPRD-phos, PhosphoPoint, PhosphoSite, iPTMnet; PMID 8404858]
14. RPS6KB1 (Ribosomal protein S6 kinase beta-1) activates CREM [CA1, Cui2007, Wang; PMID 7923380]
15. Signalling regulators without a cited paper, each activates CREM: PRKACB [Cui2007, Wang]; PRKACG, PRKAR1A, PRKAR1B, PRKAR2A, PRKAR2B, PTH [Wang]
16. SP1 (Transcription factor Sp1) induces transcription of CREM [ExTRI, IntAct, TRRUST, DoRothEA confidence A; PMID 21097497, 21757709, 22281835]
17. FOSB+JUN complex induces transcription of CREM [ExTRI, TRRUST; PMID 14523996, 21757709]
18. FOSB+JUNB complex induces transcription of CREM [ExTRI, TRRUST; PMID 14523996, 21757709]
19. FOSB+JUND complex induces transcription of CREM [ExTRI, TRRUST; PMID 14523996, 21757709]
20. FOSL1+JUN complex induces transcription of CREM [ExTRI, TRRUST; PMID 14523996, 21757709]
21. FOSL1+JUNB complex induces transcription of CREM [ExTRI, TRRUST; PMID 14523996, 21757709]
22. FOSL1+JUND complex induces transcription of CREM [ExTRI, TRRUST; PMID 14523996, 21757709]
23. FOSL2+JUN complex induces transcription of CREM [ExTRI, TRRUST; PMID 14523996, 21757709]
24. FOSL2+JUNB complex induces transcription of CREM [ExTRI, TRRUST; PMID 14523996, 21757709]
25. FOSL2+JUND complex induces transcription of CREM [ExTRI, TRRUST; PMID 14523996, 21757709]
26. FOS+JUN complex induces transcription of CREM [ExTRI, TRRUST; PMID 14523996, 21757709]
27. FOS+JUNB complex induces transcription of CREM [ExTRI, TRRUST; PMID 14523996, 21757709]
28. FOS+JUND complex induces transcription of CREM [ExTRI, TRRUST; PMID 14523996, 21757709]
29. FOXP3 (Forkhead box protein P3) induces transcription of CREM [GEREDB, HTRIdb; PMID 17372992, 20554955]
30. JUN complex induces transcription of CREM [ExTRI, TRRUST; PMID 14523996, 21757709]
31. JUNB complex induces transcription of CREM [ExTRI, TRRUST; PMID 14523996, 21757709]
32. JUNB+JUND complex induces transcription of CREM [ExTRI, TRRUST; PMID 14523996, 21757709]
33. JUND complex induces transcription of CREM [ExTRI, TRRUST; PMID 14523996, 21757709]
34. JUN+JUNB complex induces transcription of CREM [ExTRI, TRRUST; PMID 14523996, 21757709]
35. JUN+JUND complex induces transcription of CREM [ExTRI, TRRUST; PMID 14523996, 21757709]
36. CREB1 (Cyclic AMP-responsive element-binding protein 1) induces transcription of CREM [ExTRI, NTNU.Curated; PMID 11988318]
37. FOS (Protein c-Fos) induces transcription of CREM [ENCODE-distal, PAZAR, TRRUST, DoRothEA confidence A; PMID 21757709]
38. JUN (Transcription factor Jun) induces transcription of CREM [ENCODE-distal, ENCODE-proximal, JASPAR, TRRUST, DoRothEA confidence A; PMID 21757709]
39. STAT1 (Signal transducer and activator of transcription 1-alpha/beta) induces transcription of CREM [DoRothEA-A, ORegAnno, PAZAR, DoRothEA confidence A; PMID 22951020]
40. Phosphorylation at Ser11 by CSNK1A1 [HPRD, KEA; PMID 8404858]
41. Phosphorylation at Ser28 by GSK3B [KEA; PMID 8404858]; GSK3A [KEA; PMID 8404858]
42. Phosphorylation at Ser32 by PRKCA [KEA; PMID 8404858]
43. Phosphorylation at Ser36 by CSNK1A1 [HPRD, KEA; PMID 8404858]
44. Phosphorylation at Thr47 by CSNK2A1 [KEA; PMID 8404858]
45. Phosphorylation at Ser50 by CSNK1A1 [HPRD, KEA; PMID 8404858]
46. Phosphorylation at Ser53 by GSK3B [KEA; PMID 8404858]; GSK3A [KEA; PMID 8404858]
47. Phosphorylation at Ser55 by CSNK1A1 [KEA; PMID 8404858]
48. Phosphorylation at Ser57 by PRKCA [KEA; PMID 8404858]
49. Phosphorylation at Thr63 by CSNK2A1 [HPRD, KEA; PMID 8404858]; CSNK2A2 [HPRD, KEA; PMID 8404858]
50. Phosphorylation at Ser66 by CSNK1A1 [HPRD, KEA; PMID 8404858]
51. Phosphorylation at Ser67 by GSK3B [KEA; PMID 8404858]; GSK3A [KEA; PMID 8404858]
52. Phosphorylation at Ser71 by PRKCA [KEA; PMID 8404858]
53. Phosphorylation at Ser80 by CSNK1A1 [KEA; PMID 8404858]
54. Phosphorylation at Ser83 by GSK3B [HPRD, KEA, phosphoELM; PMID 8404858]; GSK3A [HPRD, KEA, phosphoELM; PMID 8404858]
55. Phosphorylation at Ser87 by CDK1 [HPRD, KEA, PhosphoSite; PMID 8404858]; PRKCA [HPRD, KEA, PhosphoSite; PMID 8404858]; PRKACA [HPRD, KEA, PhosphoSite; PMID 8404858]; CAMK2G [HPRD, KEA, PhosphoSite; PMID 8404858]; CAMK2D [HPRD, KEA, PhosphoSite; PMID 8404858]
56. Phosphorylation at Ser94 by CSNK1A1 [KEA; PMID 8404858]
57. Phosphorylation at Ser110 by CSNK2A1 [HPRD, KEA; PMID 8404858]; CSNK2A2 [HPRD, KEA; PMID 8404858]; CDK1 [HPRD, KEA; PMID 8404858]; CSNK1A1 [HPRD, KEA; PMID 8404858]
58. Phosphorylation at Ser120 by CDK1 [HPRD; PMID 8404858]; PRKCA [HPRD; PMID 8404858]; PRKACA [HPRD; PMID 8404858]; CAMK2G [HPRD; PMID 8404858]; CAMK2D [HPRD; PMID 8404858]
59. Phosphorylation at Ser271 by CDK1 [PhosphoSite]
60. Phosphorylation at Ser277 by CDK1 [PhosphoSite]; MAPK3 [PhosphoSite]
61. Binding partners, no direction known: CDC34 [HPRD, SPIKE; PMID 10373550, 16189514]; CREB3L1 [HPRD, SPIKE; PMID 12805554, 16189514]; KIF17 [Cui2007, Wang]; TBP [HPRD, SPIKE; PMID 10409662, 16713569]

Intercellular roles and location: intracellular
NetPath pathways: Thyroid-stimulating hormone (TSH)